MNXR113232: L-tyrosine:NAD+ oxidoreductase (deaminating)

Reaction: NADH + 3-(4-hydroxyphenyl)pyruvate + H(+) + NH4(+) = L-tyrosine + NAD(+) + H2O
Mass and charge balanced.
EC numbers: 1.4.1.20 (phenylalanine dehydrogenase)

The same reaction in each source database:
- KEGG R09830 (L-tyrosine:NAD+ oxidoreductase (deaminating)): L-Tyrosine + H2O + NAD+ <=> 3-(4-Hydroxyphenyl)pyruvate + Ammonia + NADH + H+
- SABIO-RK 7284: NAD+ + H2O + L-Tyrosine = NADH + H+ + NH3 + 3-(4-Hydroxyphenyl)pyruvate
- ModelSEED rxn16671 (L-Tyrosine:NAD+ oxidoreductase (deaminating); R09830): H2O + NAD + L-Tyrosine = NADH + NH3 + H+ + p-hydroxyphenylpyruvate
